GNG7 and ADCY1 as diagnostic and prognostic biomarkers for pancreatic adenocarcinoma through bioinformatic-based analyses
GNG7 and ADCY1 as diagnostic and prognostic biomarkers for pancreatic adenocarcinoma through bioinformatic-based analyses. Youfu Zhang, et al. Sci Rep. 2021;11:20441. PMC8516928, F5

Reanalysis of 13 validated genes via KEGG pathway enrichment. two genes (GNG7, ADCY1) were markedly enriched in the Pathways in Cancer (https://www.kegg.jpkegg/kegg1.html). AC means ADCY1. βy means GNG7.
